Organism: Mesorhizobium loti MAFF303099
Source: RegPrecise 3
Regulator type: RNA regulatory element
Size: 3 genes in 2 operons
Method: comparative genomics reconstruction; positions are relative to the first gene's start codon

Regulated operons:
Operon metX-metW
  Element: AACAGTTCCGTGGTG... at -182 (score 77.3)
  metX (mlr3538): Homoserine O-acetyltransferase (EC 2.3.1.31)
  metW (mlr3539): Methionine biosynthesis protein MetW
Operon metY
  Element: GTCGTTATCCCGTGG... at -134 (score 73.9)
  metY (mll5651): O-succinylhomoserine sulfhydrylase (EC 2.5.1.48) / O-acetylhomoserine sulfhydrylase (EC 2.5.1.49)

Regulon: SAM_alpha regulon
Biological process: Methionine biosynthesis
Effector: S-adenosylmethionine
Regulator family: RF00521
Regulog: SAM_alpha - Rhizobiales
